14-methyl-trans-pentadec-2-enoyl-ACP (cpd11568) in ModelSEED biochemistry

formula C27H49N2O8PRS, charge -1, mass 593.0

Formed in:
- 14-methyl-3-hydroxy-pentadecanoyl-ACP <=> H2O + 14-methyl-trans-pentadec-2-enoyl-ACP (rxn05431, EC 4.2.1.0)
Consumed in:
- NADPH + H+ + 14-methyl-trans-pentadec-2-enoyl-ACP <=> NADP + 14-methyl-pentadecanoyl-ACP (rxn05432, EC 1.3.1.0)
- NADH + H+ + 14-methyl-trans-pentadec-2-enoyl-ACP <=> NAD + 14-methyl-pentadecanoyl-ACP (rxn05450, EC 1.3.1.0)